Pathway figure: Schematic representation of HCV assembly
Paper: Host-Targeting Agents to Prevent and Cure Hepatitis C Virus Infection. Mirjam B. Zeisel, et al. Viruses. 2015 Nov;7(11):5659-5685. PMC4664971, F3
Automatic matches of the figure's words to Homo sapiens gene names (unchecked): MTTP, DGAT1, APOE, SLC26A3

Caption: Schematic representation of HCV assembly. Virion assembly is triggered by core recruitment on cytosolic lipid droplets (cLDs) by the diacylglycerol acyltransferase-1 (DGAT-1). In turn, replication complexes are recruited through core-NS5A interactions. Nucleocapsid formation is mediated by viral budding into the ER lumen, at the site of VLDL production. The immature viral particles fuse or attach to a luminal LD (LuLD) through apoE-E1E2 and apoE-NS5A interactions. During VLDL synthesis, apolipoprotein B (apoB) is directly produced in the ER lumen and enriched in lipids by the microsomal triglyceride transfer protein (MTP) to generate VLDL precursors. Viral particles merge with these nascent VLDLs to generate mature lipoviroparticles (LVPs). LVPs enter the VLDL maturation and secretion pathway to be released from hepatocytes. HCV assembly and egress can be impaired by targeting different steps of these processes as highlighted in red.
